CYTD transport in Acinetobacter baumannii AYE
Subsystem of iCN718, a genome-scale metabolic model of Acinetobacter baumannii AYE. It holds 1 reaction.

- Cytidine [extracellular space] + H+ [extracellular space] => Cytidine [cytosol] + H+ [cytosol]. Cytidine transport in via proton symport, no gene assigned. Rhea 29986, 29984; MetaNetX MNXR97044.